Keratan sulfate degradation in Cricetulus griseus
Subsystem of iCHOv1_DG44, a genome-scale metabolic model of Cricetulus griseus. It holds 56 reactions and 13 genes.
The model file names no subsystems; reactions are grouped by the subsystem or pathway that their identifiers have in BiGG, VMH, KEGG or MetaCyc, so a group may be only a fragment of its pathway.

- H2O + Keratan sulfate I -> L-Fucose + Keratan sulfate I, degradation product 1 in the extracellular space. Alpha-fucosidase, extracellular, encoded by Fuca2. MetaNetX MNXR99685.
- H2O + Keratan sulfate I -> L-Fucose + Keratan sulfate I, degradation product 1 in the lysosome. Alpha-fucosidase, lysosomal, encoded by Fuca1. MetaNetX MNXR99685.
- H2O + Keratan sulfate I, degradation product 1 -> Asn X Ser FSLASH Thr l + Keratan sulfate I, degradation product 2 in the lysosome. Glycosylasparaginase, lysosomal, encoded by Aga. MetaNetX MNXR100044.
- H2O + Keratan sulfate I, degradation product 2 -> N-Acetyl-D-glucosamine + Keratan sulfate I, degradation product 3 in the lysosome. Endo-beta-N-acetylglucosaminidase, lysosomal, no gene assigned. MetaNetX MNXR97921.
- 2 H2O + Keratan sulfate II (core 2-linked), degradation product 2 -> 2 D-Galactose + Keratan sulfate II (core 2-linked), degradation product 3 in the lysosome. Beta-galactosidase, lysosomal, encoded by (Galns and Glb1 and Neu1 and Ctsa) or (Glb1 and Ctsa). MetaNetX MNXR99940.
- H2O + Keratan sulfate II (core 2-linked), degradation product 3 <-> H+ + Keratan sulfate II (core 2-linked), degradation product 4 + Sulfate in the lysosome. N-acetylglucosamine-6-sulfatase, lysosomal, encoded by Gns. MetaNetX MNXR104223.
- H2O + Keratan sulfate II (core 2-linked), degradation product 4 -> N-Acetyl-D-glucosamine + Keratan sulfate II (core 2-linked), degradation product 5 in the lysosome. Beta-N-acetylhexosaminidase, lysosomal, encoded by (Hexa and (LOC100756663 or LOC100756951 or LOC100766960)) or Hexa or LOC100756663 or LOC100756951 or LOC100766960. MetaNetX MNXR101823.
- H2O + Keratan sulfate II (core 2-linked), degradation product 5 -> D-Galactose + Keratan sulfate II (core 2-linked), degradation product 6 in the lysosome. Beta-galactosidase, lysosomal, encoded by (Galns and Glb1 and Neu1 and Ctsa) or (Glb1 and Ctsa). MetaNetX MNXR99941.
- H2O + Keratan sulfate II (core 2-linked), degradation product 6 <-> H+ + Keratan sulfate II (core 2-linked), degradation product 7 + Sulfate in the lysosome. N-acetylglucosamine-6-sulfatase, lysosomal, encoded by Gns. MetaNetX MNXR104224.
- H2O + Keratan sulfate II (core 2-linked), degradation product 7 -> N-Acetyl-D-glucosamine + Keratan sulfate II (core 2-linked), degradation product 8 in the lysosome. Beta-N-acetylhexosaminidase, lysosomal, encoded by (Hexa and (LOC100756663 or LOC100756951 or LOC100766960)) or Hexa or LOC100756663 or LOC100756951 or LOC100766960. MetaNetX MNXR101824.
- H2O + Keratan sulfate II (core 2-linked), degradation product 8 -> D-Galactose + Keratan sulfate II (core 2-linked), degradation product 9 in the lysosome. Beta-galactosidase, lysosomal, encoded by (Galns and Glb1 and Neu1 and Ctsa) or (Glb1 and Ctsa). MetaNetX MNXR99942.
- H2O + Keratan sulfate II (core 2-linked), degradation product 9 -> N-Acetyl-D-glucosamine + F1alpha in the lysosome. Beta-N-acetylhexosaminidase, lysosomal, encoded by (Hexa and (LOC100756663 or LOC100756951 or LOC100766960)) or Hexa or LOC100756663 or LOC100756951 or LOC100766960. MetaNetX MNXR101825.
- F1alpha + H2O -> Core6 g + D-Galactose in the lysosome. Beta-galactosidase, lysosomal, encoded by (Galns and Glb1 and Neu1 and Ctsa) or (Glb1 and Ctsa). MetaNetX MNXR99943.
- Core6 g + H2O -> Tn antigen g + N-Acetyl-D-glucosamine in the lysosome. N-acetylglucosaminidase, lysosomal, no gene assigned. MetaNetX MNXR101903.
- Tn antigen g + H+ + UDP -> Ser FSLASH Thr g + UDP-N-acetyl-D-galactosamine in the lysosome. N-acetylgalactosaminidase, alpha-, encoded by Naga. MetaNetX MNXR100001.
- H2O + Keratan sulfate II (core 4-linked), degradation product 1 <-> H+ + Keratan sulfate II (core 4-linked), degradation product 2 + Sulfate in the lysosome. Galactose-6-sulfate sulfatase, lysosomal, encoded by Galns and Glb1 and Neu1 and Ctsa. MetaNetX MNXR104225.
- 2 H2O + Keratan sulfate II (core 4-linked), degradation product 2 -> 2 D-Galactose + Keratan sulfate II (core 4-linked), degradation product 3 in the lysosome. Beta-galactosidase, lysosomal, encoded by (Galns and Glb1 and Neu1 and Ctsa) or (Glb1 and Ctsa). MetaNetX MNXR99945.
- H2O + Keratan sulfate II (core 4-linked), degradation product 3 <-> H+ + Keratan sulfate II (core 4-linked), degradation product 4 + Sulfate in the lysosome. N-acetylglucosamine-6-sulfatase, lysosomal, encoded by Gns. MetaNetX MNXR104226.
- 2 H2O + Keratan sulfate II (core 4-linked), degradation product 4 -> 2 N-Acetyl-D-glucosamine + Keratan sulfate II (core 2-linked), degradation product 5 in the lysosome. Beta-N-acetylhexosaminidase, lysosomal, encoded by (Hexa and (LOC100756663 or LOC100756951 or LOC100766960)) or Hexa or LOC100756663 or LOC100756951 or LOC100766960. MetaNetX MNXR101826.
- 2 H2O + Keratan sulfate I, degradation product 5 -> 2 D-Galactose + Keratan sulfate I, degradation product 6 in the lysosome. Beta-galactosidase, lysosomal, encoded by (Galns and Glb1 and Neu1 and Ctsa) or (Glb1 and Ctsa). MetaNetX MNXR99946.
- H2O + Keratan sulfate I, degradation product 6 -> H+ + Keratan sulfate I, degradation product 7 + Sulfate in the lysosome. N-acetylglucosamine-6-sulfatase, lysosomal, encoded by Gns. MetaNetX MNXR104210.
- 2 H2O + Keratan sulfate I, degradation product 7 -> 2 N-Acetyl-D-glucosamine + Keratan sulfate I, degradation product 8 in the lysosome. Beta-N-acetylhexosaminidase, lysosomal, encoded by (Hexa and (LOC100756663 or LOC100756951 or LOC100766960)) or Hexa or LOC100756663 or LOC100756951 or LOC100766960. MetaNetX MNXR101809.
- H2O + Keratan sulfate I, degradation product 8 -> D-Galactose + Keratan sulfate I, degradation product 9 in the lysosome. Beta-galactosidase, lysosomal, encoded by (Galns and Glb1 and Neu1 and Ctsa) or (Glb1 and Ctsa). MetaNetX MNXR99947.
- H2O + Keratan sulfate I, degradation product 9 -> H+ + Keratan sulfate I, degradation product 10 + Sulfate in the lysosome. N-acetylglucosamine-6-sulfatase, lysosomal, encoded by Gns. MetaNetX MNXR104211.
- H2O + Keratan sulfate I, degradation product 10 -> N-Acetyl-D-glucosamine + Keratan sulfate I, degradation product 11 in the lysosome. Beta-N-acetylhexosaminidase, lysosomal, encoded by (Hexa and (LOC100756663 or LOC100756951 or LOC100766960)) or Hexa or LOC100756663 or LOC100756951 or LOC100766960. MetaNetX MNXR101810.
- H2O + Keratan sulfate I, degradation product 11 -> D-Galactose + Keratan sulfate I, degradation product 12 in the lysosome. Beta-galactosidase, lysosomal, encoded by (Galns and Glb1 and Neu1 and Ctsa) or (Glb1 and Ctsa). MetaNetX MNXR99948.
- H2O + Keratan sulfate I, degradation product 12 -> H+ + Keratan sulfate I, degradation product 13 + Sulfate in the lysosome. N-acetylglucosamine-6-sulfatase, lysosomal, encoded by Gns. MetaNetX MNXR104212.
- H2O + Keratan sulfate I, degradation product 13 -> N-Acetyl-D-glucosamine + Keratan sulfate I, degradation product 14 in the lysosome. Beta-N-acetylhexosaminidase, lysosomal, encoded by (Hexa and (LOC100756663 or LOC100756951 or LOC100766960)) or Hexa or LOC100756663 or LOC100756951 or LOC100766960. MetaNetX MNXR101811.
- H2O + Keratan sulfate I, degradation product 14 -> D-Galactose + Keratan sulfate I, degradation product 15 in the lysosome. Beta-galactosidase, lysosomal, encoded by (Galns and Glb1 and Neu1 and Ctsa) or (Glb1 and Ctsa). MetaNetX MNXR99949.
- H2O + Keratan sulfate I, degradation product 15 -> H+ + Keratan sulfate I, degradation product 16 + Sulfate in the lysosome. N-acetylglucosamine-6-sulfatase, lysosomal, encoded by Gns. MetaNetX MNXR104213.
- H2O + Keratan sulfate I, degradation product 16 -> N-Acetyl-D-glucosamine + Keratan sulfate I, degradation product 17 in the lysosome. Beta-N-acetylhexosaminidase, lysosomal, encoded by (Hexa and (LOC100756663 or LOC100756951 or LOC100766960)) or Hexa or LOC100756663 or LOC100756951 or LOC100766960. MetaNetX MNXR101812.
- H2O + Keratan sulfate I, degradation product 17 -> D-Galactose + Keratan sulfate I, degradation product 18 in the lysosome. Beta-galactosidase, lysosomal, encoded by (Galns and Glb1 and Neu1 and Ctsa) or (Glb1 and Ctsa). MetaNetX MNXR99950.
- H2O + Keratan sulfate I, degradation product 18 -> H+ + Keratan sulfate I, degradation product 19 + Sulfate in the lysosome. N-acetylglucosamine-6-sulfatase, lysosomal, encoded by Gns. MetaNetX MNXR104214.
- H2O + Keratan sulfate I, degradation product 19 -> N-Acetyl-D-glucosamine + Keratan sulfate I, degradation product 20 in the lysosome. Beta-N-acetylhexosaminidase, lysosomal, encoded by (Hexa and (LOC100756663 or LOC100756951 or LOC100766960)) or Hexa or LOC100756663 or LOC100756951 or LOC100766960. MetaNetX MNXR101813.
- H2O + Keratan sulfate I, degradation product 20 -> D-Galactose + Keratan sulfate I, degradation product 21 in the lysosome. Beta-galactosidase, lysosomal, encoded by (Galns and Glb1 and Neu1 and Ctsa) or (Glb1 and Ctsa). MetaNetX MNXR99951.
- H2O + Keratan sulfate I, degradation product 21 -> H+ + Keratan sulfate I, degradation product 22 + Sulfate in the lysosome. N-acetylglucosamine-6-sulfatase, lysosomal, encoded by Gns. MetaNetX MNXR104215.
- H2O + Keratan sulfate I, degradation product 22 -> N-Acetyl-D-glucosamine + Keratan sulfate I, degradation product 23 in the lysosome. Beta-N-acetylhexosaminidase, lysosomal, encoded by (Hexa and (LOC100756663 or LOC100756951 or LOC100766960)) or Hexa or LOC100756663 or LOC100756951 or LOC100766960. MetaNetX MNXR101814.
- H2O + Keratan sulfate I, degradation product 23 -> D-Galactose + Keratan sulfate I, degradation product 24 in the lysosome. Beta-galactosidase, lysosomal, encoded by (Galns and Glb1 and Neu1 and Ctsa) or (Glb1 and Ctsa). MetaNetX MNXR99952.
- H2O + Keratan sulfate I, degradation product 24 -> H+ + Keratan sulfate I, degradation product 25 + Sulfate in the lysosome. N-acetylglucosamine-6-sulfatase, lysosomal, encoded by Gns. MetaNetX MNXR104216.
- H2O + Keratan sulfate I, degradation product 25 -> N-Acetyl-D-glucosamine + Keratan sulfate I, degradation product 26 in the lysosome. Beta-N-acetylhexosaminidase, lysosomal, encoded by (Hexa and (LOC100756663 or LOC100756951 or LOC100766960)) or Hexa or LOC100756663 or LOC100756951 or LOC100766960. MetaNetX MNXR101815.
- H2O + Keratan sulfate I, degradation product 26 -> D-Galactose + Keratan sulfate I, degradation product 27 in the lysosome. Beta-galactosidase, lysosomal, encoded by (Galns and Glb1 and Neu1 and Ctsa) or (Glb1 and Ctsa). MetaNetX MNXR99934.
- H2O + Keratan sulfate I, degradation product 27 -> H+ + Keratan sulfate I, degradation product 28 + Sulfate in the lysosome. N-acetylglucosamine-6-sulfatase, lysosomal, encoded by Gns. MetaNetX MNXR104217.
- H2O + Keratan sulfate I, degradation product 28 -> N-Acetyl-D-glucosamine + Keratan sulfate I, degradation product 29 in the lysosome. Beta-N-acetylhexosaminidase, lysosomal, encoded by (Hexa and (LOC100756663 or LOC100756951 or LOC100766960)) or Hexa or LOC100756663 or LOC100756951 or LOC100766960. MetaNetX MNXR101816.
- H2O + Keratan sulfate I, degradation product 29 -> D-Galactose + Keratan sulfate I, degradation product 30 in the lysosome. Beta-galactosidase, lysosomal, encoded by (Galns and Glb1 and Neu1 and Ctsa) or (Glb1 and Ctsa). MetaNetX MNXR99935.
- H2O + Keratan sulfate I, degradation product 30 -> H+ + Keratan sulfate I, degradation product 31 + Sulfate in the lysosome. N-acetylglucosamine-6-sulfatase, lysosomal, encoded by Gns. MetaNetX MNXR104218.
- H2O + Keratan sulfate I, degradation product 31 -> N-Acetyl-D-glucosamine + Keratan sulfate I, degradation product 32 in the lysosome. Beta-N-acetylhexosaminidase, lysosomal, encoded by (Hexa and (LOC100756663 or LOC100756951 or LOC100766960)) or Hexa or LOC100756663 or LOC100756951 or LOC100766960. MetaNetX MNXR101817.
- H2O + Keratan sulfate I, degradation product 32 -> D-Galactose + Keratan sulfate I, degradation product 33 in the lysosome. Beta-galactosidase, lysosomal, encoded by (Galns and Glb1 and Neu1 and Ctsa) or (Glb1 and Ctsa). MetaNetX MNXR99936.
- H2O + Keratan sulfate I, degradation product 33 -> H+ + Keratan sulfate I, degradation product 34 + Sulfate in the lysosome. N-acetylglucosamine-6-sulfatase, lysosomal, encoded by Gns. MetaNetX MNXR104220.
- H2O + Keratan sulfate I, degradation product 34 -> N-Acetyl-D-glucosamine + Keratan sulfate I, degradation product 35 in the lysosome. Beta-N-acetylhexosaminidase, lysosomal, encoded by (Hexa and (LOC100756663 or LOC100756951 or LOC100766960)) or Hexa or LOC100756663 or LOC100756951 or LOC100766960. MetaNetX MNXR101818.
- H2O + Keratan sulfate I, degradation product 35 -> D-Galactose + Keratan sulfate I, degradation product 36 in the lysosome. Beta-galactosidase, lysosomal, encoded by (Galns and Glb1 and Neu1 and Ctsa) or (Glb1 and Ctsa). MetaNetX MNXR99937.
- H2O + Keratan sulfate I, degradation product 36 -> H+ + Keratan sulfate I, degradation product 37 + Sulfate in the lysosome. N-acetylglucosamine-6-sulfatase, lysosomal, encoded by Gns. MetaNetX MNXR104221.
- H2O + Keratan sulfate I, degradation product 37 -> N-Acetyl-D-glucosamine + Keratan sulfate I, degradation product 38 in the lysosome. Beta-N-acetylhexosaminidase, lysosomal, encoded by (Hexa and (LOC100756663 or LOC100756951 or LOC100766960)) or Hexa or LOC100756663 or LOC100756951 or LOC100766960. MetaNetX MNXR101820.
- H2O + Keratan sulfate I, degradation product 38 -> D-Galactose + Keratan sulfate I, degradation product 39 in the lysosome. Beta-galactosidase, lysosomal, encoded by (Galns and Glb1 and Neu1 and Ctsa) or (Glb1 and Ctsa). MetaNetX MNXR99938.
- H2O + Keratan sulfate I, degradation product 39 -> N-Acetyl-D-glucosamine + Keratan sulfate I, degradation product 40 in the lysosome. Beta-N-acetylhexosaminidase, lysosomal, encoded by (Hexa and (LOC100756663 or LOC100756951 or LOC100766960)) or Hexa or LOC100756663 or LOC100756951 or LOC100766960. MetaNetX MNXR101821.
- H2O + Keratan sulfate I, degradation product 40 -> D-Galactose + Keratan sulfate I, degradation product 41 in the lysosome. Beta-galactosidase, lysosomal, encoded by (Galns and Glb1 and Neu1 and Ctsa) or (Glb1 and Ctsa). MetaNetX MNXR99939.
- H2O + Keratan sulfate I, degradation product 41 -> N-Acetyl-D-glucosamine + (alpha-D-mannosyl)2-beta-D-mannosyl-N-acetylglucosamine in the lysosome. Beta-N-acetylhexosaminidase, lysosomal, encoded by (Hexa and (LOC100756663 or LOC100756951 or LOC100766960)) or Hexa or LOC100756663 or LOC100756951 or LOC100766960. MetaNetX MNXR101822.

Genes: Hexa, LOC100756663, LOC100756951, LOC100766960, Fuca2, Fuca1, Galns, Glb1, Neu1, Ctsa, Aga, Naga, Gns